Biotin Metabolism (SMP0000066, PW000013)

Organism: Homo sapiens
Category: Metabolite Pathway / Metabolic

Reactions
1. Transport: Biocytin [Cytoplasm] => Biocytin [Extracellular Space]
2. Biocytin + Water => Biotin + L-Lysine; catalysed by Biotinidase (BTD); EC 3.5.1.12; in Extracellular Space
3. Transport: Biotin [Extracellular Space] => Biotin [Cytoplasm]
4. Biotin + Adenosine triphosphate => Biotinyl-5'-AMP + Pyrophosphate; catalysed by Biotin--protein ligase (HLCS); in Cytoplasm
5. Biotinyl-5'-AMP => Biotin-Carboxyl Carrying Protein (ACACB); catalysed by Biotin--protein ligase (HLCS); in Cytoplasm
6. Biotin-Carboxyl Carrying Protein (ACACB) => Biocytin; catalysed by Signal peptidase complex subunit 1 (SPCS1); EC 3.4.-.-; in Endoplasmic Reticulum

Linked pathways
Lysine Degradation (SMP0000037) via L-Lysine

Proteins
Biotin-Carboxyl Carrying Protein (ACACB, O00763); Biotinidase (BTD, P43251); Signal peptidase complex subunit 1 (SPCS1, Q9Y6A9); Biotin--protein ligase (HLCS, P50747)

Metabolites
Adenosine triphosphate; Biocytin; Biotin; Biotinyl-5'-AMP; L-Lysine; Pyrophosphate; Water

Description
Biotin is a vitamin that is an essential nutrient for humans. Biotin can be absorbed from consuming various foods such as: legumes, soybeans, tomatoes, romaine lettuce, eggs, cow's milk, oats and many more. Biotin acts as a cofactor for enzymes to catalyze carboxylation reactions involved in gluconeogenesis, amino acid catabolism and fatty acid metabolism. Biotin deficiency has been associated with many human diseases. These diseases may be caused by dysfunctional biotin metabolism due to enzyme deficiencies. Some research suggests biotin may play a role in transcription regulation or protein expression which may lead to biotin related diseases.

References
PMID 12459313, PMID 16134170, PMID 7842009, PMID 9037601, PMID 7509806, PMID 9530634, PMID 14702039, PMID 11042152, PMID 8632014